PSAT1
Organism: Homo sapiens

Complexes listed under this subunit:
1. PSAT1 x3 [PDB; PDB:8a5w, PDB:8a5v, PDB:3e77]